Type: protein
Organism: Homo sapiens

Curated causal relations that act on it:
1. PKA (protein family: PRKACA, PRKACG, PRKACB) up-regulates the activity of [this protein] by phosphorylation at Ser442 (AEEIRRLSVLVDDYQ).
  Evidence (PMID 20303493; Mus musculus, vascular smooth muscle cell): Mitofusin 2 ([this protein]) is an important suppressor of vascular smooth muscle cell (VSMC) proliferation. It contains a protein kinase A (PKA) phosphorylation site at serine 442 (S442) and can be phosphorylated by PKA
2. STOML2 (Stomatin-like protein 2, mitochondrial) increases the expression of [this protein] by transcriptional regulation (indirect).
  Evidence (PMID 20359165; Homo sapiens): Of interest, induction of SLP-2 expression also resulted in significant increases in the levels of OPA-1 and [this protein] (P < 0.05), both integral mitochondrial membrane proteins associated with mitochondrial fusion.
3. MARCHF5 (E3 ubiquitin-protein ligase MARCHF5) up-regulates the activity of [this protein] by ubiquitination.
  Evidence (PMID 23727017; Homo sapiens): Taken together, these results suggested that MITOL regulates endoplasmic reticulum tethering to mitochondria by activating [this protein] via K192 ubiquitination. Therefore, MITOL specifically ubiquitinates mitochondrial [this protein].
4. MAPK8 (Mitogen-activated protein kinase 8) down-regulates the quantity of [this protein] by phosphorylation at Ser27 (HMAEVNASPLKHFVT).
  Evidence (PMID 22748923; Homo sapiens, U2-OS cell): We demonstrate that a critical component of the mitochondrial fusion apparatus, the mitofusin [this protein], is a target for phosphorylation in response to a variety of cellular stresses. We provide direct evidence that JNK mediates this phosphorylation.
5. MAPK9 (Mitogen-activated protein kinase 9) down-regulates [this protein] by phosphorylation at Ser27 (HMAEVNAsPLKHFVT).
  Evidence (PMID 22748923; Homo sapiens): Jnk phosphorylation of mitofusin 2 in response to cellular stress leads to recruitment of the ubiquitin ligase (e3) huwe1/mule/arf-bp1/hecth9/e3histone/lasu1 to mitofusin 2, with the bh3 domain of huwe1 implicated in this interaction. This results in ubiquitin-mediated proteasomal degradation of mitofusin 2these data establish that [this protein] is phosphorylated on ser27 in response to a variety of cellular stresses and implicate jnk in this process
6. PINK1 (Serine/threonine-protein kinase PINK1, mitochondrial) down-regulates the quantity of [this protein] by phosphorylation at Ser442 (AEEIRRLsVLVDDYQ).
  Evidence (PMID 34275172; Homo sapiens): If PINK1 is responsible for the degradation of [this protein], then silencing PINK1 should induce mitochondrial fusion by upregulating [this protein] expression. We show that downregulation of [this protein] is induced by proteasomal degradation triggered by PINK1, which phosphorylates [this protein] at S442.
7. AMFR (E3 ubiquitin-protein ligase AMFR) destabilizes [this protein] by polyubiquitination.
  Evidence (PMID 23427266; Chlorocebus aethiops, COS-7 cell): Gp78 induces ubiquitylation and proteasomal degradation of Mfn1 and [this protein].
8. HUWE1 (E3 ubiquitin-protein ligase HUWE1) destabilizes [this protein] by ubiquitination.
  Evidence (PMID 30217973; Homo sapiens, HeLa cell): AMBRA1 regulates mitophagy at two critical steps. Upon mitophagy stimulation, AMBRA1 mediates the HUWE1 E3 ubiquitin ligase translocation from cytosol to mitochondria (light blue). AMBRA1 acts as a cofactor for HUWE1 E3 ubiquitin ligase activity, favouring its binding to its substrate [this protein] (and maybe other OMM substrates) and targeting it to the proteasome
9. PINK1 (Serine/threonine-protein kinase PINK1, mitochondrial) down-regulates the quantity of [this protein] by ubiquitination (indirect).
  Evidence (PMID 20871098; Homo sapiens, SH-SY5Y cell): Ubiquitination of MFN-1 or MFN-2 was induced in untransfected cells and cells transfected with control siRNA. However, ubiquitination of MFN-1 and MFN-2 was significantly reduced when treated with either PINK1 siRNA combination. These results suggest that PINK1 is required for the ubiquitination of MFN-1 and MFN-2.
10. PRKN (E3 ubiquitin-protein ligase parkin) down-regulates the quantity of [this protein] by ubiquitination.
  Evidence (PMID 20871098; Homo sapiens, SH-SY5Y cell): Parkin and PINK1 are required for ubiquitination of MFN-1 and MFN-2. Decreases in MFN-1 and MFN-2 protein levels seen at later timepoints are difficult to interpret as it is unclear whether this is due to degradation by the proteasome and/or loss of whole mitochondria by mitophagy.

Regulated entity: MFN2
Identifier: O95140
Protein name: Mitofusin-2